GSC (goosecoid homeobox)
Homo sapiens, CollecTRI2

Regulator class: DNA-binding transcription factor
Content: signed links from curated resources and from text mining of abstracts (ExTRI2); counts in brackets are statements of an increase or a decrease

Activated targets (5):
- FOXC2 (forkhead box C2): GEREDB; PMID 17537911
- HOXA1 (homeobox A1): ExTRI2; PMID 37397253
- HOXB1 (homeobox B1): ExTRI2; PMID 37397253
- RCN2 (reticulocalbin 2): ExTRI2; PMID 36952101
- VEGFA (vascular endothelial growth factor A): ExTRI2; PMID 28410224

Repressed targets (5):
- EPHA7 (EPH receptor A7): SIGNOR (0 up, 3 down); PMID 9417125
- GSC (goosecoid homeobox): GOA; PMID 9417125
- EVX1 (even-skipped homeobox 1): ExTRI2, SIGNOR (0 up, 4 down); PMID 22178155
- SOX6 (SRY-box transcription factor 6): ExTRI2 (1 up, 1 down); PMID 21170031, 31253698
- MIXL1 (Mix paired-like homeobox): ExTRI2, NTNU Curated (0 up, 4 down); PMID 17568773

Targets with no sign in the literature, given a positive sign by the database's default rules (7):
- CDH2 (cadherin 2): ExTRI2; PMID 37280108
- CHRD (chordin): ExTRI2, GEREDB; PMID 10480362
- DKK1 (dickkopf Wnt signaling pathway inhibitor 1): ExTRI2; PMID 17127040
- GSC2 (goosecoid homeobox 2): TRRUST, GEREDB; PMID 9441739
- LINC01563 (long independently transcribed non-coding RNA 1563): ExTRI2; PMID 37922916
- SHH (sonic hedgehog signaling molecule): ExTRI2; PMID 9226455
- TERT (telomerase reverse transcriptase): ExTRI2; PMID 30664813
